Protein lipoylation via endogenous pathway in Yersinia pestis (strain Pestoides F)

Class: Protein modification

Sub-pathway: protein N(6)-(lipoyl)lysine from octanoyl-[acyl-carrier-protein]
Step 1 of 2: Octanoyltransferase, gene lipB (YPDSF_2654), UniProt A4TP08, EC 2.3.1.181
  octanoyl-[ACP] + L-lysyl-[protein] = N(6)-octanoyl-L-lysyl-[protein] + holo-[ACP] + H(+) [RHEA:17665]
  Location: Cytoplasm
  Function: Catalyzes the transfer of endogenously produced octanoic acid from octanoyl-acyl-carrier-protein onto the lipoyl domains of lipoate-dependent enzymes. Lipoyl-ACP can also act as a substrate although octanoyl-ACP is likely to be the physiological substrate.
  Evidence for the pathway: by sequence model
Step 2 of 2: Lipoyl synthase, gene lipA (YPDSF_2655), UniProt A4TP09, EC 2.8.1.8
  [[Fe-S] cluster scaffold protein carrying a second [4Fe-4S](2+) cluster] + N(6)-octanoyl-L-lysyl-[protein] + 2 oxidized [2Fe-2S]-[ferredoxin] + 2 S-adenosyl-L-methionine + 4 H(+) = [[Fe-S] cluster scaffold protein] + N(6)-[(R)-dihydrolipoyl]-L-lysyl-[protein] + 4 Fe(3+) + 2 hydrogen sulfide + 2 5'-deoxyadenosine + 2 L-methionine + 2 reduced [2Fe-2S]-[ferredoxin] [RHEA:16585]
  Cofactors: [4Fe-4S] cluster
  Location: Cytoplasm
  Function: Catalyzes the radical-mediated insertion of two sulfur atoms into the C-6 and C-8 positions of the octanoyl moiety bound to the lipoyl domains of lipoate-dependent enzymes, thereby converting the octanoylated domains into lipoylated derivatives.
  Evidence for the pathway: by sequence model
